SPRED1 (sprouty related EVH1 domain containing 1)
Homo sapiens, PhosphoSitePlus regulatory sites

Protein type: Inhibitor
UniProt: Q7Z699

Modified sites with a known effect (1):
- S105 phosphorylation: KFGLTFQsPADARAF | domain WH1 | function: molecular association, regulation | process: carcinogenesis, induced; cell growth, induced; signaling pathway regulation | protein binding: NF1 (disrupted) | note: regulates Ras-GTP signaling | PMID 32697994
